Text mining of the figure suggests these Homo sapiens genes: MASP1, CR1, C5, VTN, CD59, CP

Caption: Regulation of complement activation by RCAs or parasite-expressed proteins targeting different complement components at the different steps of complement activation. Proteins showed in the blue boxes are human complement regulatory proteins. Proteins showed in the red boxes are parasites-generated to inhibit complement activation. (A) At the initiation step, C1 inhibitor binds to the active enzymes C1r/s and MASP-2 and dissociates them from C1q and MBL, respectively. Calreticulin, paramyosin, SMIPP-Ss, and N- and O-glycosylated molecules expressed by parasitic protozoa or helminths bind to C1q, MBL and ficolins to inhibit initiation of the classical and lectin pathway. (B) C3 convertase (C3bBb) undergoes an accelerated decay mediated by complement receptor 1 (CR1), decay accelerating factor (DAF), C4b-binding protein (C4BP) or factor H (FH). C3b is inactivated to iC3b by factor I (FI) with cofactor CR1, FH, C4BP or membrane cofactor protein (MCP). GP63 expressed by Leishmania binds to C3 leading to proteolysis of the active component C3b to form the inactive iC3b, thus preventing the formation of C3-convertase. GP58/68 expressed by T. cruzi binds with FB and interferes the formation of C3 convertase to inhibit alternative pathway. (C) Under normal conditions, CD59, S-protein (vitronectin), and Clusterin (SP-40) prevent the formation of the MAC. Paramyosin generated by helminth like T. spiralis bind with C8 and C9 to inhibit the formation of MAC.
Paper: Complement Evasion: An Effective Strategy That Parasites Utilize to Survive in the Host. Shuai Shao, et al. Front Microbiol. 2019;10:532. PMC6435963, F2
Pathway figure: Regulation of complement activation by RCAs or parasite-expressed proteins targeting different complement components at the different steps of complement activation
